Pathway figure: HIV-1 Activates Macrophages Independent of Toll-Like Receptors
Paper: HIV-1 Activates Macrophages Independent of Toll-Like Receptors. Joseph N. Brown, et al. PLoS One. 2008;3(12):e3664. PMC2585009, Figure 7
Candidate Homo sapiens genes, from OCR of the figure and alias matching: TLR4, TLR3, IRF3, TBK1, IRAK4, TANK, IRAK1, TRAF6, TAB2, TAB1, TNF, TICAM1, MYD88, TIRAP, MAL

Caption: TLR signaling pathway. Factors increased in expression by HIV-1 treatment are red and factors expressed at lower levels by virus are green. Ovals represent factors detected at the RNA level. Signaling hubs are depicted with a yellow border.
